An enzyme

[Reaction]
UDP-alpha-D-galactose + beta-D-galactosyl-(1->4)-beta-D-glucosyl-R = UDP + beta-D-galactosyl-(1->3)-beta-D-galactosyl-(1->4)-beta-D-glucosyl-R

[Reactions in KEGG]
UDP-alpha-D-galactose + D-Galactosyl-(1->4)-beta-D-glucosyl-R <=> UDP + D-Galactosyl-(1->3)-beta-D-galactosyl-(1->4)-beta-D-glucosyl-R (R04431)

[Substrates]
UDP-alpha-D-galactose; beta-D-galactosyl-(1->4)-beta-D-glucosyl-R

[Products]
UDP; beta-D-galactosyl-(1->3)-beta-D-galactosyl-(1->4)-beta-D-glucosyl-R

Name of this enzyme: lactosylceramide beta-1,3-galactosyltransferase
EC 2.4.1.179
Class: Transferases > Glycosyltransferases > Hexosyltransferases
Systematic name: UDP-alpha-D-galactose:beta-D-galactosyl-(1->4)-beta-D-glucosyl-R 3-beta-galactosyltransferase
Also called: uridine diphosphogalactose-lactosylceramide beta1->3-galactosyltransferase; UDP-galactose:D-galactosyl-1,4-beta-D-glucosyl-R beta-1,3-galactosyltransferase; UDP-galactose:D-galactosyl-(1->4)-beta-D-glucosyl-R 3-beta-galactosyltransferase; UDP-alpha-D-galactose:D-galactosyl-(1->4)-beta-D-glucosyl-R 3-beta-galactosyltransferase

[Comment]
R may be an oligosaccharide or a glycolipid; lactose can also act as acceptor, but more slowly. Involved in the elongation of oligosaccharide chains, especially in glycolipids.

[History]
EC 2.4.1.179 created 1989

[References]
Bailly P et al. Characterization and specific assay for a galactoside beta-3-galactosyltransferase of human kidney. Eur J Biochem 173:417-22 (1988) PMID:3129295
